Class: enzyme

Ligands:
1. (S)-3-hydroxy-3-methylglutaryl-CoA (inhibitor, feedback inhibition; pKi 5.5-5.9; human; PMID 19706283)
2. hymeglusin (inhibitor; pIC50 7.0; rat; PMID 2890166, 8094614)

Target: hydroxymethylglutaryl-CoA synthase 1
Family: Lanosterol biosynthesis pathway
Genes: human HMGCS1; mouse Hmgcs1; rat Hmgcs1